Organism: Klebsiella variicola (strain 342) (Klebsiella pneumoniae)

Sub-pathway: deamido-NAD(+) from nicotinate D-ribonucleotide
Step 1 of 1: Probable nicotinate-nucleotide adenylyltransferase, gene nadD (KPK_3902), UniProt B5XZR5, EC 2.7.7.18
  nicotinate beta-D-ribonucleotide + ATP + H(+) = deamido-NAD(+) + diphosphate [RHEA:22860]
  Function: Catalyzes the reversible adenylation of nicotinate mononucleotide (NaMN) to nicotinic acid adenine dinucleotide (NaAD).
  Evidence for the pathway: by sequence model

Pathway: NAD(+) biosynthesis (cofactor biosynthesis) in Klebsiella variicola (strain 342) (Klebsiella pneumoniae).
